Reaction: 2 Oxidized-ferredoxins (MNXM588581) + 1,2-di-(9Z,12Z,15Z-octadecatrienoyl)-3-beta-D-galactosyl-sn-glycerol (MNXM62080) + 2 H2O (WATER) = 2 Reduced-ferredoxins (MNXM681091) + O2 (MNXM735438) + 1-(9Z,12Z,15Z-octadecatrienoyl)-2-acyl-3-[beta-D-galactosyl]-sn-glycerol (MNXM9572)
Not balanced or not checked.

The same reaction in each source database:
- ModelSEED: O2 + 2 H+ + 1-18:3-2-18:2-monogalactosyldiacylglycerol + 2 Reduced-ferredoxins = 2 H2O + 1,2-(9Z,12Z,15Z-octadecatrienoyl)-3-O-beta-D-galactosyl-sn-glycerol + 2 Oxidized-ferredoxins

Names: thiophene-2-carbonyl-CoA monooxygenase
EC numbers: 1.14.99.35 (thiophene-2-carbonyl-CoA monooxygenase)
Source identifiers: ModelSEED rxn46112
MetaNetX MNXR186695
